Paper: Recent advances in brassinosteroid biosynthetic pathway: insight into novel brassinosteroid shortcut pathway. Toshiyuki Ohnishi. J Pestic Sci. 2018 Aug 20;43(3):159-167. PMC6140664, F4
Pathway figure: Recent advances in brassinosteroid biosynthetic pathway: insight into novel brassinosteroid shortcut pathway
